Organism: Caenorhabditis elegans

Sub-pathway: acetoacetate and fumarate from L-phenylalanine
Step 1 of 6: Phenylalanine-4-hydroxylase, gene pah-1, UniProt P90925, EC 1.14.16.1, 1.14.16.4
  (6R)-L-erythro-5,6,7,8-tetrahydrobiopterin + L-phenylalanine + O2 = (4aS,6R)-4a-hydroxy-L-erythro-5,6,7,8-tetrahydrobiopterin + L-tyrosine [RHEA:20273] PMID:10928216, PMID:18460651
  (6R)-L-erythro-5,6,7,8-tetrahydrobiopterin + L-tryptophan + O2 = 5-hydroxy-L-tryptophan + (4aS,6R)-4a-hydroxy-L-erythro-5,6,7,8-tetrahydrobiopterin [RHEA:16709] PMID:10928216
  Cofactors: Fe(2+)
  Regulation: Inhibited by tetrahydrobiopterin. Unlike its mammalian orthologs, pah-1 does not exhibit allosteric binding behavior for phenylalanine.
  Location: Cytoplasm
  Function: Catalyzes the hydroxylation of L-phenylalanine to L-tyrosine (PubMed:10928216, PubMed:18460651). Catalyzes the hydroxylation of tryptophan to 5-hydroxy-L-tryptophan (PubMed:10928216). Plays a role in the biosynthesis of a melanin-like cuticle pigment (PubMed:18460651).
Step 2 of 6: Tyrosine aminotransferase, gene tatn-1, UniProt Q93703, EC 2.6.1.5
  L-tyrosine + 2-oxoglutarate = 3-(4-hydroxyphenyl)pyruvate + L-glutamate [RHEA:15093] PMID:31043480
  3-hydroxy-L-phenylalanine + 2-oxoglutarate = 3-(3-hydroxyphenyl)pyruvate + L-glutamate [RHEA:67168] PMID:31043480
  Cofactors: pyridoxal 5'-phosphate
  Evidence for the pathway: by sequence model
Step 3 of 6: 4-hydroxyphenylpyruvate dioxygenase, gene hpd-1, UniProt Q22633, EC 1.13.11.27
  3-(4-hydroxyphenyl)pyruvate + O2 = homogentisate + CO2 [RHEA:16189]
  Cofactors: Fe cation
  Function: Key enzyme in the degradation of tyrosine.
Step 4 of 6: Homogentisate 1,2-dioxygenase, gene hgo-1, UniProt Q9Y041, EC 1.13.11.5
  homogentisate + O2 = 4-maleylacetoacetate + H(+) [RHEA:15449]
  Cofactors: Fe cation
  Function: Plays a role in the tyrosine degradation pathway.
Step 5 of 6: Probable maleylacetoacetate isomerase, gene gst-42, UniProt Q18938, EC 5.2.1.2
  4-maleylacetoacetate = 4-fumarylacetoacetate [RHEA:14817]
  Cofactors: glutathione
  Location: Cytoplasm
Step 6 of 6: Fumarylacetoacetase, gene fah-1, UniProt Q94272, EC 3.7.1.2
  4-fumarylacetoacetate + H2O = acetoacetate + fumarate + H(+) [RHEA:10244]
  Cofactors: Ca(2+), Mg(2+)
  Function: Fumarylacetoacetase involved in the tyrosine degradation pathway.
  Evidence for the pathway: by similarity

Pathway: L-phenylalanine degradation (amino-acid degradation) in Caenorhabditis elegans.
